Organism: Gallus gallus (Chicken)

Member: N-fatty-acyl-amino acid synthase/hydrolase PM20D1, gene PM20D1, UniProt Q5ZL18, EC 3.5.1.114, 3.5.1.14
  an N-acyl-L-amino acid + H2O <=> an L-alpha-amino acid + a carboxylate [RHEA:15565]
  an N-acyl-aromatic L-alpha-amino acid + H2O <=> an aromatic L-alpha-amino acid + a carboxylate [RHEA:54184]
  N-(5Z,8Z,11Z,14Z)-eicosatetraenoyl-glycine + H2O <=> (5Z,8Z,11Z,14Z)-eicosatetraenoate + glycine [RHEA:64108]
  N-hexadecanoyl-L-phenylalanine + H2O => hexadecanoate + L-phenylalanine [RHEA:64124]
  N-octadecanoyl-L-phenylalanine + H2O => octadecanoate + L-phenylalanine [RHEA:64128]
  N-(4Z,7Z,10Z,13Z,16Z,19Z-docosahexaenoyl)-L-phenylalanine + H2O => (4Z,7Z,10Z,13Z,16Z,19Z)-docosahexaenoate + L-phenylalanine [RHEA:64132]
  N-(9Z-octadecenoyl)-L-asparagine + H2O => L-asparagine + (9Z)-octadecenoate [RHEA:64136]
  N-(9Z-octadecenoyl)glycine + H2O => (9Z)-octadecenoate + glycine [RHEA:51316]
  N-(9Z-octadecenoyl)-L-lysine + H2O => L-lysine + (9Z)-octadecenoate [RHEA:64192]
  N-(9Z-octadecenoyl)-L-methionine + H2O => (9Z)-octadecenoate + L-methionine [RHEA:64144]
  N-(9Z-octadecenoyl)-L-serine + H2O => L-serine + (9Z)-octadecenoate [RHEA:51352]
  N-(9Z-octadecenoyl)-L-tryptophan + H2O => L-tryptophan + (9Z)-octadecenoate [RHEA:64176]
  N-(9Z-octadecenoyl)-L-tyrosine + H2O => L-tyrosine + (9Z)-octadecenoate [RHEA:64184]
  N-(9Z-octadecenoyl)-L-glutamine + H2O => L-glutamine + (9Z)-octadecenoate [RHEA:51356]
  N-(5Z,8Z,11Z,14Z-eicosatetraenoyl)-L-serine + H2O <=> (5Z,8Z,11Z,14Z)-eicosatetraenoate + L-serine [RHEA:64116]
  (5Z,8Z,11Z,14Z)-eicosatetraenoate + L-phenylalanine <=> N-(5Z,8Z,11Z,14Z-eicosatetraenoyl)-L-phenylalanine + H2O [RHEA:51312]
  N-(9Z-octadecenoyl)-L-leucine + H2O <=> L-leucine + (9Z)-octadecenoate [RHEA:51360]
  L-phenylalanine + (9Z)-octadecenoate <=> N-(9Z-octadecenoyl)-L-phenylalanine + H2O [RHEA:51300]
  Cofactors: Zn(2+)
  Regulation: Lipoproteins are powerful coactivators of PM20D1 activity in vitro and NAA biosynthesis in vivo.
  Location: Secreted
  Function: Secreted enzyme that regulates the endogenous N-fatty acyl amino acid (NAAs) tissue and circulating levels by functioning as a bidirectional NAA synthase/hydrolase. It condenses free fatty acids and free amino acids to generate NAAs and bidirectionally catalyzes the reverse hydrolysis reaction. Some of these NAAs stimulate oxidative metabolism via mitochondrial uncoupling, increasing energy expenditure in a UPC1-independent manner. Thereby, this secreted protein may indirectly regulate whole body energy expenditure. PM20D1 circulates in tight association with both low- and high-density (LDL and HDL,respectively) lipoprotein particles.
  Evidence for the pathway: by similarity

Pathway: electron transfer (energy metabolism) in Gallus gallus (Chicken).
